Reaction catalysed:
- methylenediurea + 2 H2O + 2 H(+) = urea + formaldehyde + 2 NH4(+) + CO2
Rhea reactions: methylenediurea + 2 H2O + 2 H(+) = urea + formaldehyde + 2 NH4(+) + CO2 (RHEA:15929)

This is EC 3.5.1.141, methylenediurea deaminase.
Other names: methylenediurease
Class: Hydrolases (EC 3.-.-.-) > Acting on carbon-nitrogen bonds, other than peptide bonds (EC 3.5.-.-) > In linear amides (EC 3.5.1.-)
Comments:
- The enzyme acts on several methyleneurea condensates including trimethylenetetraurea, dimethylenetriurea, and methylenediurea.
- An initial hydrolysis of the terminal amino group is followed by spontaneous decarboxylation, generating a new terminal amino group.
- A second hydrolysis generates a terminal hydroxymethyl group that leaves in the form of formaldehyde.
- The enzyme, characterized from the bacteria Brucella anthropi, Cupriavidus pauculus, and Agrobacterium radiobacter, can also act on allantoate, which is hydrolyzed to ureidoglycolate, ammonia and carbon dioxide.
- Formerly EC 3.5.3.21.
